Pathway figure: Schematic model of the regulation of TTP expression and function by the MAPK p38 signalling pathway
Paper: The control of inflammation via the phosphorylation and dephosphorylation of tristetraprolin: a tale of two phosphatases. Andrew R. Clark, et al. Biochem Soc Trans. 2016 Oct 15;44(5):1321-1337. PMC5095909, F2
Candidate Homo sapiens genes, from OCR of the figure and alias matching: MAPK12, MAPK13, MAPK11, MAPK14

Caption: The dynamic equilibrium between phosphorylation and dephosphorylation of TTP controls the switch between the on- and off-phases of pro-inflammatory gene expression. Only Ser-52 and Ser-178 phosphorylations are indicated.
